AbOMVs roles in multiple pathways
Acinetobacter baumannii as a Model for the Study and Application of Gram‐Negative Outer Membrane Vesicles: A Systematic Review. Beatriz Cano‐Castaño, et al. Microb Biotechnol. 2025 Sep;18(9). PMC12409660, F4

AbOMVs roles in multiple pathways. AbOMV secretion promotes Acinetobacter baumannii survival by delivering virulence factors (blue panel) and interacting with host cells during infection (pink panel) and horizontal gene transfer (green panel). Porins like OmpA, Omp33‐36, OmpW and Omp 38, along with proteins EpsA, Ptk, GroEL, PLC (phospholipase C) and FHA (hemagglutinin), among others, are secreted into the extracellular space of an A. baumannii biofilm via OMV. Newly secreted AbOMVs can interact with host cells through glycolipoprotein lipid microdomains called lipid rafts, causing cell‐damaging effects. AbOMV (input) interacts with host epithelium and activates the immune response via macrophages, neutrophils and dendritic cells, causing an inflammatory process (output) in host cells. In antibiotic resistance, AbOMVs play a role as carriers of resistance genes, either with linear or circular DNA (bla OXA24 and bla NDM‐1) that facilitate genetic transformation, and as antibiotic resistance proteins in cargo (OXA‐58 NMD‐1, SPM‐1 and VIM‐2) that degrade antibiotics in the environment, favouring the growth of antibiotic‐sensitive strains, including A. baumannii
